Maltotetraose (cpd01399) in ModelSEED biochemistry

formula C24H42O21, charge 0, mass 666.0; SMILES OC[C@H]1O[C@H](O[C@H]2[C@H](O)[C@@H](O)[C@@H](O[C@H]3[C@H](O)[C@@H](O)[C@@H](O[C@H]4[C@H](O)[C@@H](O)C(O)O[C@@H]4CO)O[C@@H]3CO)O[C@@H]2CO)[C@H](O)[C@@H](O)[C@@H]1O; InChIKey LUEWUZLMQUOBSB-AYQJAVFRSA-N

Synonyms: (3R,4R,5S,6R)-5-{[(2R,3R,4R,5S,6R)-5-{[(2R,3R,4R,5S,6R)-3,4-dihydroxy-6-(hydroxymethyl)-5-{[(2R,3R,4S,5S,6R)-3,4,5-trihydroxy-6-(hydroxymethyl)oxan-2-yl]oxy}oxan-2-yl]oxy}-3,4-dihydroxy-6-(hydroxymethyl)oxan-2-yl]oxy}-6-(hydroxymethyl)oxane-2,3,4-triol; D-maltotetraose; Glc(a1-4)Glc(a1-4)Glc(a1-4)Glc; O-alpha-D-glucopyranosyl-(1->4)-O-alpha-D-glucopyranosyl-(1->4)-O-alpha-D-glucopyranosyl-(1->4)-D-glucose; WURCS=2.0/2,4,3/[a2122h-1x_1-5][a2122h-1a_1-5]/1-2-2-2/a4-b1_b4-c1_c4-d1; alpha-D-gluco-hexopyranosyl-(1->4)-alpha-D-gluco-hexopyranosyl-(1->4)-alpha-D-gluco-hexopyranosyl-(1->4)-D-gluco-hexopyranose; alpha-D-glucopyranosyl-(1->4)-alpha-D-glucopyranosyl-(1->4)-alpha-D-glucopyranosyl-(1->4)-D-glucopyranose; alpha-D-glucopyranosyl-(1->4)-alpha-D-glucopyranosyl-(1->4)-alpha-D-glucopyranosyl-(1->4)-D-glucose

KEGG C02052, G00457; MetaCyc MALTOTETRAOSE; ChEBI 143180; BiGG maltttr

Formed in:
- Maltose + Amylotriose <=> D-Glucose + Maltotetraose (rxn08126, EC 2.4.1.25, 2.4.1.8)
- H2O [inside] + ATP [inside] + Maltotetraose [outside] => ADP [inside] + Phosphate [inside] + H+ [inside] + Maltotetraose [inside] (rxn08877, EC 3.6.3.18, 7.5.2.1)
- Maltotetraose [inside] <=> Maltotetraose [outside] (rxn08878)
- H2O + Maltopentaose => D-Glucose + Maltotetraose (rxn08934)
- Phosphate + Maltopentaose <=> Glucose-1-phosphate + Maltotetraose (rxn08941)
- H2O => Maltotetraose (rxn17979, EC 3.2.1.60)
- Maltose + Amylotriose <=> beta-D-Glucose + Maltotetraose (rxn19167, EC 2.4.1.25)
- Phosphate + Glycogens <=> Glucose-1-phosphate + Maltotetraose (rxn19869, EC 2.4.1.1)
- Maltodextrins <=> Maltotetraose (rxn19938)
- H2O + CPD0-971 <=> Maltotetraose + CPD0-1027 (rxn26125, EC 3.2.1.196, 3.2.1.33)
- H+ [outside] + Maltotetraose [outside] <=> H+ [inside] + Maltotetraose [inside] (rxn29656)
- H2O + Maltopentaose <=> Maltotetraose + alpha-D-Glucose (rxn49901)
Consumed in:
- Maltose + Maltotetraose <=> D-Glucose + Maltopentaose (rxn08127, EC 2.4.1.25, 2.4.1.8)
- H2O + Maltotetraose => D-Glucose + Amylotriose (rxn08933)
- H2O + Maltotetraose <=> beta-D-Glucose + Amylotriose (rxn20164)
- Phosphate + Maltotetraose <=> Glucose-1-phosphate + Amylotriose (rxn26127, EC 2.4.1.1)
- Phosphate + Maltotetraose <=> Glucose-1-phosphate + CPD-1790 (rxn27981, EC 2.4.1.1)
- H2O + Maltotetraose <=> Amylotriose + alpha-D-Glucose (rxn49900)
- O2 + Maltotetraose => H2O2 + D-maltotetraono-1,5-lactone (rxn54707)
- 2 Maltotetraose <=> Amylotriose + alpha-isomaltosyl-(1->4)-D-maltotriose (rxn56873)